MNXR201448: reaction in the MetaNetX namespace

Reaction: a 2'-deoxycytidine in single-stranded DNA + formaldehyde + CO2 + succinate = 2-oxoglutarate + an N(3)-methyl-2'-deoxycytidine in single-stranded DNA + O2
Not balanced or not checked.
Compounds:
- a 2'-deoxycytidine in single-stranded DNA (MNXM1090570; rheaG:12846)
- formaldehyde (MNXM1364673; chebi:16842), CH2O, charge 0, SMILES [H]C([H])=O
- CO2 (MNXM13; chebi:16526), CO2, charge 0, SMILES O=C=O
- succinate (MNXM25; chebi:30031), C4H4O4, charge -2, SMILES O=C([O-])CCC(=O)[O-]
- 2-oxoglutarate (MNXM1368744; chebi:16810), C5H4O5, charge -2, SMILES O=C([O-])CCC(=O)C(=O)[O-]
- an N(3)-methyl-2'-deoxycytidine in single-stranded DNA (MNXM1563316; rheaG:17894)
- O2 (MNXM735438; chebi:15379), O2, charge 0, SMILES O=O

The same reaction in each source database:
- Rhea 70435: an N(3)-methyl-2'-deoxycytidine in single-stranded DNA + 2-oxoglutarate + O2 = a 2'-deoxycytidine in single-stranded DNA + formaldehyde + succinate + CO2 + H(+)
